Regulon: GlmR regulon
Organism: Shewanella oneidensis MR-1
Source: RegPrecise 3
Regulator type: Transcription factor
Regulation mode: repressor
Size: 2 genes in 1 operons
Method: comparative genomics reconstruction; positions are relative to the first gene's start codon
Biological process: Lipopolysaccharide biosynthesis
Effector: Glucosamine-6-phosphate
Regulator family: DeoR
Regulator locus tag: SO_4742
Regulog: GlmR - Shewanellaceae

Regulated operons:
- glmR-glmS. Site: ACCTTTCGAATCGAAAGTT at -33 (score 6.6). Genes: glmR (SO_4742): Transcriptional regulator of glmS gene, DeoR family; glmS (SO_4741): Glucosamine--fructose-6-phosphate aminotransferase [isomerizing] (EC 2.6.1.16).
